Pathway: glycine biosynthesis
Organism: Rhodospirillum rubrum (strain ATCC 11170 / ATH 1.1.1 / DSM 467 / LMG 4362 / NCIMB 8255 / S1)

Class: Amino-acid biosynthesis

Sub-pathway: glycine from L-serine
Step 1 of 1: Serine hydroxymethyltransferase 1, gene glyA1 (Rru_A1142), UniProt Q2RVA2, EC 2.1.2.1
  (6R)-5,10-methylene-5,6,7,8-tetrahydrofolate + glycine + H2O = (6S)-5,6,7,8-tetrahydrofolate + L-serine [RHEA:15481]
  Cofactors: pyridoxal 5'-phosphate
  Location: Cytoplasm
  Function: Catalyzes the reversible interconversion of serine and glycine with tetrahydrofolate (THF) serving as the one-carbon carrier. This reaction serves as the major source of one-carbon groups required for the biosynthesis of purines, thymidylate, methionine, and other important biomolecules. Also exhibits THF-independent aldolase activity toward beta-hydroxyamino acids, producing glycine and aldehydes, via a retro-aldol mechanism.
  Evidence for the pathway: by sequence model
Step 1 of 1: Serine hydroxymethyltransferase 2, gene glyA2 (Rru_A1827), UniProt Q2RTB8, EC 2.1.2.1
  (6R)-5,10-methylene-5,6,7,8-tetrahydrofolate + glycine + H2O = (6S)-5,6,7,8-tetrahydrofolate + L-serine [RHEA:15481]
  Cofactors: pyridoxal 5'-phosphate
  Location: Cytoplasm
  Function: Catalyzes the reversible interconversion of serine and glycine with tetrahydrofolate (THF) serving as the one-carbon carrier. This reaction serves as the major source of one-carbon groups required for the biosynthesis of purines, thymidylate, methionine, and other important biomolecules. Also exhibits THF-independent aldolase activity toward beta-hydroxyamino acids, producing glycine and aldehydes, via a retro-aldol mechanism.
  Evidence for the pathway: by sequence model
